PIDD1: pathway-derived functional interactions
Reactome functional interaction network. Organism: Homo sapiens.

- PIDD1 acts on [activation, same complex, shared input] CASP2.
- PIDD1 is acted on by [catalysis] ATM.
- PIDD1 is functionally linked, without direction, to [same complex, shared input] CRADD.
- PIDD1 is functionally linked, without direction, to [same complex] BIRC3, MADD, RIPK1, TNF, TNFRSF1A, TRADD, TRAF2.